Reaction: alpha-D-Man-(1->2)-alpha-D-Man-(1->2)-alpha-D-Man-(1->3)-[alpha-D-Man-(1->2)-alpha-D-Man-(1->3)-[alpha-D-Man-(1->2)-alpha-D-Man-(1->6)]-alpha-D-Man-(1->6)]-beta-D-Man-(1->4)-beta-D-GlcNAc-(1->4)-alpha-D-GlcNAc-diphosphodolichol + a dolichyl beta-D-glucosyl phosphate = alpha-D-Glc-(1->3)-alpha-D-Man-(1->2)-alpha-D-Man-(1->2)-alpha-D-Man-(1->3)-[alpha-D-Man-(1->2)-alpha-D-Man-(1->3)-[alpha-D-Man-(1->2)-alpha-D-Man-(1->6)]-alpha-D-Man-(1->6)]-beta-D-Man-(1->4)-beta-D-GlcNAc-(1->4)-alpha-D-GlcNAc-diphosphodolichol + H(+) + C80 dolichol phosphate
Mass and charge balanced.

The same reaction in each source database:
- MetaCyc: a dolichyl beta-D-glucosyl phosphate + alpha-D-Man-(1->2)-alpha-D-Man-(1->2)-alpha-D-Man-(1->3)-[alpha-D-Man-(1->2)-alpha-D-Man-(1->3)-[alpha-D-Man-(1->2)-alpha-D-Man-(1->6)]-alpha-D-Man-(1->6)]-beta-D-Man-(1->4)-beta-D-GlcNAc-(1->4)-alpha-D-GlcNAc-diphosphodolichol => alpha-D-Glc-(1->3)-alpha-D-Man-(1->2)-alpha-D-Man-(1->2)-alpha-D-Man-(1->3)-[alpha-D-Man-(1->2)-alpha-D-Man-(1->3)-[alpha-D-Man-(1->2)-alpha-D-Man-(1->6)]-alpha-D-Man-(1->6)]-beta-D-Man-(1->4)-beta-D-GlcNAc-(1->4)-alpha-D-GlcNAc-diphosphodolichol + a dolichyl phosphate + H+

Names: dolichyl-P-Glc:Man9GlcNAc2-PP-dolichol alpha-1,3-glucosyltransferase
EC numbers: 2.4.1.267 (dolichyl-P-Glc:Man9GlcNAc2-PP-dolichol alpha-1,3-glucosyltransferase)
Source identifiers: MetaCyc RXN-5470
MetaNetX MNXR197055
